Possible Homo sapiens genes, matched automatically to the figure's text: TRAF6, TAB2, SMAD2, SMAD3, SMAD6, SMAD7, TAB1, SMAD4, ATF2

Caption: Transforming growth factor-β (TGF-β)-activated kinase 1 (TAK1) activation by TGF-β in mesangial cells. In the absence of TGF-β1 stimulation, TAK1 associates with TGF-β receptor type I (TβRI) through complex formation with TAB2 and TRAF6. Upon TGF-β1 stimulation and formation of TβRI–TβRII heterotetrameric complexes, autopolyubiqitination of TRAF6 leads to polyubiquitination (Ub) of TAK1, by which TAK1 is released from the receptor complexes. The released TAK1 interacts with TAB1, which in turn induces autophosphorylation of TAK1 for activation. TAK1 is activated by TGF-β1 stimulation in a TβRI kinase activity-independent manner. TAK1 transmits TGF-β1 signal to downstream signaling pathways such as MKK3–p38 or MKK4–JNK and promotes degradation of Inhibitory κ-B (Iκ-B), which in turn lead to the activation of transcription factors such as Activating Transcription Factor 2 (ATF2), Activator Protein 1 (AP-1), and NF-κB, respectively, to regulate the expression of ECM, including collagens and fibronectin, and inflammatory cytokines. TAK1 also crosstalks with the Smad pathway, and I-Smads regulate TAK1 function positively and negatively. See text for other abbreviations.
Paper: TGF-β-activated kinase-1: New insights into the mechanism of TGF-β signaling and kidney disease. Sung Il Kim, et al. Kidney Res Clin Pract. 2012 Jun;31(2):94-105. PMC4715161, F2
Pathway figure: Transforming growth factorB (TGFB)-activated kinase 1 (TAK1) activation by TGFB in mesangial cells
